Left side:
- betaenone C: CHEBI:145053; formula C21H34O5, charge 0; SMILES CC[C@@H](C)[C@@H]1[C@](C)(C(=O)/C=C\O)[C@H]2[C@H](C)C[C@@](C)(O)C[C@@H]2C(=O)[C@@]1(C)O
- NADPH [NADPH(4−)]: CHEBI:57783; formula C21H26N7O17P3, charge -4; SMILES NC(=O)C1=CN([C@@H]2O[C@H](COP(=O)([O-])OP(=O)([O-])OC[C@H]3O[C@@H](n4cnc5c(N)ncnc54)[C@H](OP(=O)([O-])[O-])[C@@H]3O)[C@@H](O)[C@H]2O)C=CC1
- O2 [dioxygen]: CHEBI:15379; formula O2, charge 0; SMILES O=O
- H(+) [hydron]: CHEBI:15378; formula H, charge 1; SMILES [H+]
Right side:
- stemphyloxin I: CHEBI:145070; formula C21H34O6, charge 0; SMILES CC[C@@H](CO)[C@@H]1[C@](C)(C(=O)/C=C\O)[C@H]2[C@H](C)C[C@@](C)(O)C[C@@H]2C(=O)[C@@]1(C)O
- NADP(+) [NADP(3−)]: CHEBI:58349; formula C21H25N7O17P3, charge -3; SMILES NC(=O)c1ccc[n+]([C@@H]2O[C@H](COP(=O)([O-])OP(=O)([O-])OC[C@H]3O[C@@H](n4cnc5c(N)ncnc54)[C@H](OP(=O)([O-])[O-])[C@@H]3O)[C@@H](O)[C@H]2O)c1
- H2O [water]: CHEBI:15377; formula H2O, charge 0; SMILES O
Reaction SMILES (left to right): [H][C@]12[C@H](C)C[C@@](C)(O)C[C@]1([H])C(=O)[C@@](C)(O)[C@H]([C@H](C)CC)[C@]2(C)C(=O)/C=C\O.NC(=O)C1=CN([C@@H]2O[C@H](COP(=O)([O-])OP(=O)([O-])OC[C@H]3O[C@@H](N4C=NC5=C4N=CN=C5N)[C@H](OP(=O)([O-])[O-])[C@@H]3O)[C@@H](O)[C@H]2O)C=CC1.O=O.[H+]>>[H][C@]12[C@H](C)C[C@@](C)(O)C[C@]1([H])C(=O)[C@@](C)(O)[C@H]([C@@H](CC)CO)[C@]2(C)C(=O)/C=C\O.NC(=O)C1=CC=C[N+]([C@@H]2O[C@H](COP(=O)([O-])OP(=O)([O-])OC[C@H]3O[C@@H](N4C=NC5=C4N=CN=C5N)[C@H](OP(=O)([O-])[O-])[C@@H]3O)[C@@H](O)[C@H]2O)=C1.[H]O[H]
Status: approved, chemically balanced.

Enzymes curated in Swiss-Prot (1 proteins, 1 organisms):
- Parastagonospora nodorum (strain SN15 / ATCC MYA-4574 / FGSC 10173) (Glume blotch fungus) (Phaeosphaeria nodorum): sthD, Cytochrome P450 monooxygenase sthD (Q0UK51; physiological direction left-to-right; experimental; PMID:31553484)

Literature: PMID:31553484

These participants make up RHEA:62712: betaenone C + NADPH + O2 + H(+) = stemphyloxin I + NADP(+) + H2O
